MNXR182525: PHOSPHOLIPASE-A1-RXN.e

Reaction: Lecithin (MNXM1107699) + H2O (WATER) = 2-Acylglycero-Phosphocholines (MNXM478419) + Carboxylates (MNXM496984)
Not balanced or not checked.
EC numbers: 3.1.1.32 (phospholipase A1)

The same reaction in each source database:
- ModelSEED rxn38261 (PHOSPHOLIPASE-A1-RXN.e): H2O + Lecithin = H+ + 2-Acylglycero-Phosphocholines + Carboxylates
